PAPSS2: innate immunity interactions
Curated in InnateDB. Organism: Homo sapiens.

APP physically associates with PAPSS2 (physical association). protein array, PMID 21832049